# Methiocarb
KEGG compound C18651

[Properties]
  Formula: C11H15NO2S
  Exact mass: 225.0824
  Mol weight: 225.31

[Classification]
  Pesticides > Pesticides > Insecticides > Carbamate insecticides

[Cross-references]
  CAS: 2032-65-7
  PubChem: 124489325
